Organism: Homo sapiens

Regulation collected from pathway and interaction resources:
1. IL12B (Interleukin-12 subunit beta) activates [this gene product] [CellCall, CellTalkDB, DLRP, Fantom5, Guide2Pharma, HINT, HPMR, HPRD, InnateDB, Ramilowski2015, SIGNOR, STRING, UniProt, Wang, connectomeDB2020, iTALK, scConnect; PMID 7527811, 7843232, 33606986, 38287195, 11086056, 7911493, 8943050, 753]
2. IL12A (Interleukin-12 subunit alpha) activates [this gene product] [CellCall, CellTalkDB, DIP, DLRP, Fantom5, Guide2Pharma, HPMR, InnateDB, KEGG, Lit-BM-17, Ramilowski2015, SIGNOR, STRING, SignaLink3, UniProt, Wang, connectomeDB2020, iTALK; PMID 11086056, 8943050, 7911493, 11114383, 12023369, 23331499, 7527811]
3. IL23A (Interleukin-23 subunit alpha) activates [this gene product] [CellCall, CellTalkDB, EMBRACE, Fantom5, Guide2Pharma, HPMR, HPRD, KEGG, Ramilowski2015, SIGNOR, STRING, SignaLink3, UniProt, Wang, connectomeDB2020, iTALK; PMID 11114383, 12023369, 12671732, 18988627, 23331499]
4. IL23R (Interleukin-23 receptor) acts on [this gene product] [Cellinker, HINT, HPRD, InnateDB, Wang; PMID 12023369, 38287195]
5. SOCS3 (Suppressor of cytokine signaling 3) activates (majority of sources) or inhibits [this gene product] [SignaLink3, Wang; PMID 18708154, 23331499]
6. IL12B+IL23A complex activates [this gene product] [SPIKE; PMID 12023369]
7. Signalling regulators without a cited paper, each inhibits [this gene product]: CBL, CBLB, CBLC, IL4, PTPN6, SOCS1, SOCS2, SOCS4, SOCS5, SOCS7 [Wang]
8. Signalling regulators without a cited paper, each activates [this gene product]: IL1B, IL27, NOS2 [Wang]
9. Signalling regulators without a cited paper, each acts on [this gene product]: TYK2 [KEGG, PhosphoPoint, Wang]
10. GATA3 (Trans-acting T-cell-specific transcription factor GATA-3) induces transcription of [this gene product] [ExTRI, KEGG; PMID 11970994]
11. Transcription factors without a cited paper, each regulates transcription of [this gene product]: E2F1 [PAZAR, RegNetwork, TRED, DoRothEA confidence A]; NFKB1 [ENCODE-distal, KEGG]; SMAD3 [HOCOMOCO, KEGG, DoRothEA confidence C]; STAT1 [KEGG, PAZAR, DoRothEA confidence A]; TBX21 [ARACNe-GTEx, KEGG, DoRothEA confidence D]
12. hsa-miR-146;hsa-miR-146a targets the mRNA of [this gene product] [miRTarBase; PMID 35819446]
13. Binding partners, no direction known: FOS [KEGG]; IL12RB2 [HPRD, Wang; PMID 8943050]; JUN [KEGG]; NFATC1 [KEGG]; STAT4 [KEGG]

Intercellular roles and location: adhesion, cell adhesion, cell surface, extracellular, intracellular, plasma membrane, plasma membrane transmembrane, receptor, transmembrane
SignaLink pathways: JAK/STAT

Target: IL12RB1
Identifier: P42701
Protein name: Interleukin-12 receptor subunit beta-1